PCSK7 (proprotein convertase subtilisin/kexin type 7)
Signalling relations curated in SPIKE. Organism: Homo sapiens.

Upstream: MYC inhibits (-) PCSK7 by transcription regulation. MYC putative target genes [Zeller 2006, PMID 17093053]